# THSD4
Organism: Homo sapiens
Identifier: Q6ZMP0
Protein name: Thrombospondin type-1 domain-containing protein 4

Regulation collected from pathway and interaction resources:
ESR1 (Estrogen receptor) regulates transcription of THSD4 [HTRIdb, PAZAR, ReMap, DoRothEA confidence B; PMID 18414489]

Intercellular roles and location: ecm, intracellular, secreted, secreted enzyme, secreted peptidase, transmembrane, transmembrane predicted